Cofactor and Prosthetic Group Metabolism in Plasmodium falciparum 3D7
Subsystem of iAM_Pf480, a genome-scale metabolic model of Plasmodium falciparum 3D7. It holds 1 reaction and 4 genes.
The model file names no subsystems; reactions are grouped by the subsystem or pathway that their identifiers have in BiGG, VMH, KEGG or MetaCyc, so a group may be only a fragment of its pathway.

- Hydrogen peroxide + Reduced thioredoxin <=> 2 H2O + Oxidized thioredoxin in the cytosol. Hydrogen peroxide reductase (thioredoxin) (EC 1.11.1.15, 1.11.1.16), encoded by TPx(Gl) [PF3D7_1212000] and ((1-CysPxn [PF3D7_0802200] and TRX1 [PF3D7_1457200]) or TRX1 [PF3D7_1457200] or Trx-Px1 [PF3D7_1438900]). MetaNetX MNXR104815.